Category: Childhood Cerebral Astrocytoma
Organism: Homo sapiens
Source: DisGeNet, disease

Members (25):
1. ACVR1, AR, BRAF, DLL3, ESR1, ESR2, FGFR1, HEY1, HEY2, HGF, HIF1A, KIAA1549, KRAS, LATS1, LATS2, MET, MMP3, MMP9, NCOA3, NDRG1, NF1, NOTCH1, NOTCH2, NTRK2, PTPN11